1 reaction in ModelSEED biochemistry, ordered through shared intermediates.

1. Taurine, 2-oxoglutarate:O2 oxidoreductase (sulfite-forming) (rxn03630): O2 + 2-Oxoglutarate + Taurine => CO2 + Succinate + Sulfite + Aminoacetaldehyde. EC 1.14.11.17

The MetaCyc pathway above is taurine degradation IV.
Classes: Taurine Degradation; Nitrogen Compound Metabolism; Sulfur Compound Metabolism; Inorganic Nutrient Metabolism; Degradation/Utilization/Assimilation
Contained in: superpathway of taurine degradation